As part of the intercellular endocytic communication pathway, TLR-binding microRNA transmitted via extracellular vesicles serve adaptive and maladaptive stress responses
Epigenetic Mechanisms in Immune Disease: The Significance of Toll-Like Receptor-Binding Extracellular Vesicle-Encapsulated microRNA. Steffi Bosch, et al. Front Genet. 2020;11:578335. PMC7662563, F1

As part of the intercellular endocytic communication pathway, TLR-binding microRNA transmitted via extracellular vesicles serve adaptive and maladaptive stress responses. Environmental stress (1) promotes secretion of extracellular vesicles and microRNA, (self-) antigen and danger-associated molecule release (2). After uptake by innate immune cells, specific GU-rich extracellular vesicle-encapsulated microRNA sequences can stimulate TLR-7/8 signaling in the endosome of recipient cells. Subsequent activation of the NF-κB pathway exacerbates inflammation through cytokine secretion, expression of co-stimulatory molecules (3) and self-induction of TLR-binding microRNA expression and extracellular vesicle secretion (4).

Candidate Homo sapiens genes, from OCR of the figure and alias matching: TLR7, NFKB1, NFKB2, REL, RELA, RELB
